Regulated entity: CETN3
Type: protein
Organism: Homo sapiens
Identifier: O15182
Protein name: Centrin-3

Curated causal relations that act on it:
1. CCP110 (Centriolar coiled-coil protein of 110 kDa) up-regulates the activity of CETN3 by binding.
  Evidence (PMID 16760425; Homo sapiens): We report that CP110 interacts with two different Ca2+-binding proteins, calmodulin (CaM) and centrin, in vivo. our data demonstrate a functional role for CaM binding to CP110 and suggest that CP110 cooperates with CaM and centrin to regulate progression through cytokinesis.
2. PCM1 (Pericentriolar material 1 protein) up-regulates CETN3 by relocalization.
  Evidence (PMID 12403812; Homo sapiens): Rna silencing of pcm-1 leads to reduced assembly of centrin, pericentrin, and ninein at the centrosome